Receptor: HLA-DRB3
Organism: Homo sapiens
Protein name: HLA class II histocompatibility antigen, DR beta 3 chain

Ligands in cell-cell communication lists:
1. POMC (Pro-opiomelanocortin): listed by Qiao 2014